Organism: Homo sapiens
Source: GPCRdb, functional category of intercellular communication
Parent category: receptor

Members (26):
OR8A1, OR8B12, OR8B2, OR8B3, OR8B4, OR8B8, OR8D1, OR8D2, OR8D4, OR8G1, OR8G5, OR8H1, OR8H2, OR8H3, OR8I2, OR8J1, OR8J2, OR8J3, OR8K1, OR8K3, OR8K5, OR8S1, OR8U1, OR8U3, OR8U8, OR8U9

Category: class o2 tetrapod specific odorant odorant odorant family 8